Pathway figure: MAPK signaling pathway (KEGG: 04010) enriched in bovine fibroblasts infected with B
Paper: Transcriptomics of Besnoitia besnoiti-Infected Fibroblasts Reveals Hallmarks of Early Fibrosis and Cancer Progression. María Fernández-Álvarez, et al. Microorganisms. 2024 Mar;12(3). PMC10975890, F1
Automatic matches of the figure's words to Homo sapiens gene names (unchecked): MPI, GRB2, SRF, NF1, FLNA, JUND, TNF, TRADD, TRAF2, DAXX, CD14, TAB2, TRAF6, MAX, MEF2C, NLK, EGF

Caption: MAPK signaling pathway (KEGG: 04010) enriched in bovine fibroblasts infected with B. besnoiti. DEGs at 12 h p.i. is represented in blue and DEGs at 32 h p.i. in red
